Feline leukemia virus subgroup C receptor-related protein 2 (gene FLVCR2, UniProt Q9UPI3, HMDBP07688, locus 14q24.3); also called CCT, Calcium-chelate transporter

Organism: Homo sapiens
Location: Cell membrane; Multi-pass membrane protein
General function: Involved in transmembrane transport
Specific function: Transporter specific for a calcium-chelator complex, important for growth and calcium metabolism
Domains: MFS_1 (PF07690)

Associated metabolites
Calcium

Gene Ontology
Process: transport; establishment of localization; transmembrane transport

References
PMID 14702039, PMID 15489334, PMID 12508121, PMID 14729055